MNXR118773: reaction in the MetaNetX namespace

Reaction: 2 NADH + (5Z)-tetradecenoyl-CoA + 2 acetyl-CoA + 2 H(+) + 2 H2O2 = (9Z)-octadecenoyl-CoA + 2 CoA + 2 O2 + 2 NAD(+) + 2 H2O
Mass and charge balanced.
Compounds:
- NADH (MNXM10; chebi:57945), C21H27N7O14P2, charge -2, SMILES NC(=O)C1=CN([C@@H]2O[C@H](COP(=O)([O-])OP(=O)([O-])OC[C@H]3O[C@@H](N4C=NC5=C4N=CN=C5N)[C@H](O)[C@@H]3O)[C@@H](O)[C@H]2O)C=CC1
- (5Z)-tetradecenoyl-CoA (MNXM1101197; chebi:84650), C35H56N7O17P3S, charge -4, SMILES CCCCCCCC/C=C\CCCC(=O)SCCNC(=O)CCNC(=O)[C@H](O)C(C)(C)COP(=O)([O-])OP(=O)([O-])OC[C@H]1O[C@@H](N2C=NC3=C2N=CN=C3N)[C@H](O)[C@@H]1OP(=O)([O-])[O-]
- acetyl-CoA (MNXM1104266; chebi:57288), C23H34N7O17P3S, charge -4, SMILES CC(=O)SCCNC(=O)CCNC(=O)[C@H](O)C(C)(C)COP(=O)([O-])OP(=O)([O-])OC[C@H]1O[C@@H](N2C=NC3=C2N=CN=C3N)[C@H](O)[C@@H]1OP(=O)([O-])[O-]
- H(+) (MNXM1; mnx:PROTON), H, charge 1, SMILES [H+]
- H2O2 (MNXM732620; chebi:16240), H2O2, charge 0, SMILES [H]OO[H]
- (9Z)-octadecenoyl-CoA (MNXM1364155; chebi:57387), C39H64N7O17P3S, charge -4, SMILES CCCCCCCC/C=C\CCCCCCCC(=O)SCCNC(=O)CCNC(=O)[C@H](O)C(C)(C)COP(=O)([O-])OP(=O)([O-])OC[C@H]1O[C@@H](N2C=NC3=C2N=CN=C3N)[C@H](O)[C@@H]1OP(=O)([O-])[O-]
- CoA (MNXM727276; chebi:57287), C21H32N7O16P3S, charge -4, SMILES CC(C)(COP(=O)([O-])OP(=O)([O-])OC[C@H]1O[C@@H](N2C=NC3=C2N=CN=C3N)[C@H](O)[C@@H]1OP(=O)([O-])[O-])[C@@H](O)C(=O)NCCC(=O)NCCS
- O2 (MNXM735438; chebi:15379), O2, charge 0, SMILES O=O
- NAD(+) (MNXM8; chebi:57540), C21H26N7O14P2, charge -1, SMILES NC(=O)C1=CC=C[N+]([C@@H]2O[C@H](COP(=O)([O-])OP(=O)([O-])OC[C@H]3O[C@@H](N4C=NC5=C4N=CN=C5N)[C@H](O)[C@@H]3O)[C@@H](O)[C@H]2O)=C1
- H2O (WATER; mnx:WATER), H2O, charge 0, SMILES [H]O[H]

The same reaction in each source database:
- MetaCyc RXN-14575: oleoyl-CoA + 2 dioxygen + 2 H2O + 2 NAD+ + 2 coenzyme A => (5Z)-tetradecenoyl-CoA + 2 hydrogen peroxide + 2 NADH + 2 acetyl-CoA + 2 H+
- ModelSEED rxn43277: 2 H2O + 2 NAD + 2 O2 + 2 CoA + cis-octadec-9-enoyl-coa = 2 NADH + 2 Acetyl-CoA + 2 H2O2 + 2 H+ + (5Z)-tetradec-5-enoyl-CoA
